# 4-aminobutanoate:glyoxylate aminotransferase
KEGG reaction R10179

Equation
4-Aminobutanoate + Glyoxylate <=> Succinate semialdehyde + Glycine

Compounds
  Glycine (C00037, C2H5NO2)
  Glyoxylate (C00048, C2H2O3)
  Succinate semialdehyde (C00232, C4H6O3)
  4-Aminobutanoate (C00334, C4H9NO2)

Substrate-product pairs
  Glycine / Glyoxylate (RC00018)
  Succinate semialdehyde / 4-Aminobutanoate (RC00062)

Enzymes
  4-aminobutyrate---pyruvate transaminase (EC 2.6.1.96)

Cross-references
  RHEA: 32270
